Organism: Escherichia coli O139:H28 (strain E24377A / ETEC)

Sub-pathway: UMP from uracil
Step 1 of 1: Uracil phosphoribosyltransferase, gene upp (EcE24377A_2781), UniProt A7ZPU1, EC 2.4.2.9
  UMP + diphosphate = 5-phospho-alpha-D-ribose 1-diphosphate + uracil [RHEA:13017]
  Cofactors: Mg(2+)
  Regulation: Allosterically activated by GTP.
  Function: Catalyzes the conversion of uracil and 5-phospho-alpha-D-ribose 1-diphosphate (PRPP) to UMP and diphosphate.
  Evidence for the pathway: by sequence model

Pathway: UMP biosynthesis via salvage pathway (pyrimidine metabolism) in Escherichia coli O139:H28 (strain E24377A / ETEC).
